PYRO (cpd16245) in ModelSEED biochemistry

Formed in:
- H+ [outside] + PYRO [outside] <=> H+ [inside] + PYRO [inside] (rxn11340)